Activation, AKT2 leads to Activation, SREBF1
Key event relationship 1661, AOP-Wiki
Upstream event: Activation, AKT2
Downstream event: Activation, SREBF1

Part of:
- AKT2 activation leading to hepatic steatosis (AOP 62)